Cellular senescence in cancer: molecular mechanisms and therapeutic targets
Cellular senescence in cancer: molecular mechanisms and therapeutic targets. Ping Jin, et al. MedComm (2020). 2024 May;5(5):e542. PMC11042538, F2

Molecular features of senescent cells. Senescent cells undergo distinct chromatin changes including the formation of (A) γH2A.X, (B) senescence‐associated heterochromatin foci, and (C) the cytoplasmic chromatin fragments (CCFs). (D) Proteases such as MMPs, serine proteases, and controllers of plasminogen activation pathway are also secreted by senescent cells. (E) Senescent cells can also synthesize sEVs to remodel the TME. (F) Multiple upstream signals have been shown to regulate senescence features, and the majority of them eventually converge to activate CCAAT/enhancer‐binding protein β (C/EBP‐β) and nuclear factor kappa‐B (NF‐κB) signaling. HMGA, high mobility group protein A; HP1, heterochromatin protein 1; SAHF, senescence‐associated heterochromatin foci; CCFs, cytoplasmic chromatin fragments; ECM, extracellular matrix; uPA, serine proteases urokinase; tPA, tissue‐type plasminogen activators; MMPs, matrix metalloproteinases; ROS, reactive oxygen species; FN, fibronectin; sEVs, small extracellular vesicles.

Candidate Homo sapiens genes, from OCR of the figure and alias matching: ME3, ASF1A, HIRA, ATM, ATR, MMP1, CGAS, IRF3, TNF, STAT3, JAK2, MTOR, GATA4, CEBPB
